MNXR206141: reaction in the MetaNetX namespace

Reaction: CO2 (MNXM13) + sec-butylamine (MNXM739748) = L-2-aminopentanoate (MNXM4024)
Mass and charge balanced.
Compounds:
- CO2 (MNXM13; chebi:16526), CO2, charge 0, SMILES O=C=O
- sec-butylamine (MNXM739748; chebi:74526), C4H11N, charge 0, SMILES CCC(C)N
- L-2-aminopentanoate (MNXM4024; chebi:58441), C5H11NO2, charge 0, SMILES CCC[C@H]([NH3+])C(=O)[O-]

The same reaction in each source database:
- VMH NORVALDC: h + L-Norvaline => Carbon dioxide + n-butylamine
